# MAPK8
Type: protein
Organism: Homo sapiens
Identifier: P45983
Protein name: Mitogen-activated protein kinase 8

Targets:
- MAPK8 up-regulates Actin_cytoskeleton_reorganization (phenotype) (indirect). PMID 19279717
- MAPK8 up-regulates BAX (indirect). PMID 15071501
- MAPK8 up-regulates the activity of AKT1 by phosphorylation at Thr450. PMID 16306447
- MAPK8 up-regulates the activity of AP1 (complex) by phosphorylation at Ser73, Ser63. PMID 8137421
- MAPK8 up-regulates APLP2 by phosphorylation at Thr736. PMID 14970211
- MAPK8 up-regulates APP by phosphorylation at Thr743. PMID 12917434, PMID 24610780
- MAPK8 up-regulates the activity of ARHGAP8 by phosphorylation at Ser455. PMID 28092672
- MAPK8 up-regulates ATF2 by phosphorylation at Thr71, Thr69. PMID 7824938, PMID 7737130
- MAPK8 up-regulates BCL2 by phosphorylation at Ser70. PMID 10567572, PMID 18570871
- MAPK8 up-regulates BCL2L11 by phosphorylation at Thr116. PMID 12591950, PMID 18498746
- MAPK8 up-regulates the activity of BCL2L11 by phosphorylation at Ser77. PMID 12818176
- MAPK8 up-regulates the activity of BID by phosphorylation at Thr59. PMID 25077544
- MAPK8 up-regulates the activity of BMF by phosphorylation. PMID 12591950
- MAPK8 stabilizes CDKN1A by phosphorylation at Ser130, Thr57. PMID 12058028
- MAPK8 stabilizes CDT1 by phosphorylation at Ser491, Ser391. PMID 21930785
- MAPK8 up-regulates the activity of DCX by phosphorylation. PMID 21477071, PMID 28701917
- MAPK8 up-regulates the activity of DIABLO by phosphorylation at Ser6. PMID 25310587
- MAPK8 up-regulates EIF4ENIF1 by phosphorylation at Ser587, Ser374, Ser513, Ser752, Ser301, Ser693. PMID 22966201
- MAPK8 up-regulates ELK1 by phosphorylation at Ser383. PMID 8846788
- MAPK8 up-regulates the activity of ELK1 by phosphorylation at Ser389. PMID 7651411, PMID 8846788
- MAPK8 up-regulates FOXO (protein family) by phosphorylation at Thr455, Thr451. PMID 15538382
- MAPK8 up-regulates the activity of FOXO3 by phosphorylation at Ser574. PMID 27669435
- MAPK8 up-regulates FOXO4 by phosphorylation at Thr455, Thr451. PMID 15538382
- MAPK8 up-regulates H2AX by phosphorylation at Ser140. PMID 19234442
- MAPK8 up-regulates the activity of HNRNPK by phosphorylation at Ser353, Ser216. PMID 11259409
- MAPK8 up-regulates HNRNPK by phosphorylation at Ser216, Ser353. PMID 11259409
- MAPK8 up-regulates IRF3 by phosphorylation at Ser173. PMID 19153595
- MAPK8 up-regulates the activity of ITCH by phosphorylation at Ser240, Thr263, Ser273. PMID 16446428, PMID 16469705, PMID 15358865
- MAPK8 up-regulates ITCH by phosphorylation. PMID 16469705
- MAPK8 up-regulates the activity of JUN by phosphorylation at Ser73, Ser63. PMID 8137421
- MAPK8 up-regulates the activity of JUNB by phosphorylation at Thr104, Thr102. PMID 9889198
- MAPK8 up-regulates JUND by phosphorylation at Ser100. PMID 22327296
- MAPK8 up-regulates KRT8 by phosphorylation at Ser74. PMID 11781324, PMID 11788583
- MAPK8 up-regulates LRP6 by phosphorylation. PMID 20974802
- MAPK8 up-regulates the activity of MAPK8IP1 by phosphorylation at Thr103. PMID 12756254
- MAPK8 up-regulates MAPK8IP3 by phosphorylation at Thr265, Thr275, Thr286. PMID 15767678
- MAPK8 up-regulates MAPK9 by phosphorylation. PMID 17525747
- MAPK8 up-regulates MCL1 by phosphorylation at Thr163. PMID 12223490, PMID 18676833
- MAPK8 up-regulates the activity of MYC by phosphorylation at Ser71, Ser62. PMID 10551811
- MAPK8 up-regulates the activity of NEIL1 by phosphorylation at Ser207, Ser306, Ser61. PMID 27518429
- MAPK8 up-regulates the activity of NFATC4 by phosphorylation at Ser213, Ser217. PMID 17875713
- MAPK8 up-regulates the activity of NLRP3 by phosphorylation at Ser198. PMID 28943315, PMID 32787872
- MAPK8 up-regulates the activity of OSBP2 by phosphorylation. PMID 30925160
- MAPK8 stabilizes PIN1 by phosphorylation at Ser115. PMID 34048060
- MAPK8 up-regulates the activity of PKM by phosphorylation at Thr365. PMID 26258887
- MAPK8 up-regulates PKMYT1 by phosphorylation. PMID 19204086
- MAPK8 up-regulates the activity of PXN by phosphorylation at Ser178. PMID 12853963
- MAPK8 up-regulates SIRT1 by phosphorylation at Ser47, Thr530, Ser27. PMID 20027304
- MAPK8 up-regulates SP1 by phosphorylation at Thr739, Thr278. PMID 19245816
- MAPK8 up-regulates the activity of STAT1 by phosphorylation at Tyr701. PMID 24913968
- MAPK8 up-regulates the activity of STAT3 by phosphorylation at Ser727. PMID 23255093
- MAPK8 up-regulates STK4 by phosphorylation at Ser82. PMID 20028971
- MAPK8 up-regulates the activity of SYT4 by phosphorylation at Ser135. PMID 18046461
- MAPK8 up-regulates TP53 by phosphorylation at Ser20, Thr81. PMID 11896587, PMID 12531896, PMID 9724739
- MAPK8 up-regulates the activity of TP53 by phosphorylation at Ser20. PMID 11896587
- MAPK8 stabilizes TP53 by phosphorylation at Thr81. PMID 11283254
- MAPK8 up-regulates the activity of TP73 by phosphorylation. PMID 23516355
- MAPK8 up-regulates TWIST1 by phosphorylation at Ser68. PMID 21502402
- MAPK8 down-regulates AIMP1 by phosphorylation at Ser140. PMID 20510162
- MAPK8 down-regulates the activity of ATN1 by phosphorylation at Ser739. PMID 12812981
- MAPK8 down-regulates BAD by phosphorylation. PMID 14967141
- MAPK8 down-regulates BCL2 by phosphorylation at Thr69. PMID 10567572, PMID 18570871
- MAPK8 down-regulates the activity of BCL2 by phosphorylation at Ser87. PMID 18570871, PMID 10567572
- MAPK8 down-regulates BCL2L1 by phosphorylation at Ser62. PMID 12633850
- MAPK8 destabilizes BCL2L11 by phosphorylation at Ser69. PMID 15486195, PMID 18174237
- MAPK8 down-regulates BCL2L11 by phosphorylation. PMID 18174237
- MAPK8 destabilizes CDC25B by phosphorylation at Ser103, Ser101. PMID 21807946
- MAPK8 down-regulates CDC25C by phosphorylation at Ser168. PMID 20220133
- MAPK8 down-regulates the activity of CDT1 by phosphorylation at Thr29. PMID 21856198
- MAPK8 down-regulates CTBP1 by phosphorylation at Ser422. PMID 16984892
- MAPK8 down-regulates the activity of E2F1 by phosphorylation. PMID 10075927
- MAPK8 destabilizes EEF1A2 by phosphorylation at Ser358, Ser205. PMID 23608534
- MAPK8 down-regulates the activity of ELK3 by phosphorylation. PMID 11042694
- MAPK8 destabilizes GRB7 by phosphorylation at Ser194. PMID 27658202
- MAPK8 down-regulates the activity of HSF1 by phosphorylation at Ser363. PMID 10747973
- MAPK8 down-regulates IRS1 by phosphorylation at Ser315, Ser307, Ser312. PMID 12510059, PMID 14579029, PMID 18728222
- MAPK8 down-regulates the activity of IRS1 by phosphorylation at Ser636, Ser616. PMID 12510059
- MAPK8 destabilizes IRS1 by phosphorylation at Ser312. PMID 12510059
- MAPK8 down-regulates LAT by phosphorylation at Thr184. PMID 15192708
- MAPK8 down-regulates the quantity of MFN2 by phosphorylation at Ser27. PMID 22748923
- MAPK8 down-regulates the activity of NFATC1 by phosphorylation. PMID 11406366
- MAPK8 down-regulates NFATC2 by phosphorylation. PMID 14517246
- MAPK8 down-regulates NFATC3 by phosphorylation. PMID 14517246
- MAPK8 destabilizes NFE2 by phosphorylation at Ser157. PMID 19966288
- MAPK8 down-regulates NR3C1 by phosphorylation at Ser226. PMID 12351702
- MAPK8 down-regulates NR4A1 by phosphorylation at Ser95. PMID 17023523
- MAPK8 down-regulates the activity of PPARG by phosphorylation at Ser112. PMID 9030579
- MAPK8 down-regulates PPM1J by phosphorylation at Ser93. PMID 18553930
- MAPK8 down-regulates the activity of RCSD1 by phosphorylation at Ser83, Ser68, Ser216. PMID 15850461
- MAPK8 down-regulates the activity of RXRA by phosphorylation at Ser260. PMID 16551633
- MAPK8 down-regulates the activity of SARM1 by phosphorylation at Ser548. PMID 30333228
- MAPK8 down-regulates SFN by phosphorylation at Ser186. PMID 15071501
- MAPK8 down-regulates STAT6 by phosphorylation at Ser707. PMID 21123173
- MAPK8 down-regulates STMN1 by phosphorylation at Ser38. PMID 20630875
- MAPK8 destabilizes WDR62 by phosphorylation at Thr1053. PMID 30566428
- MAPK8 down-regulates YWHAB by phosphorylation at Ser186. PMID 15696159
- MAPK8 down-regulates YWHAZ by phosphorylation at Ser184. PMID 15071501
- MAPK8 acts, with unknown effect, on MAPK8IP1 by phosphorylation at Ser29, Thr205, Ser197, Ser15, Ser421. PMID 12756254